3-Sulfomuconate (cpd04076) in ModelSEED biochemistry

formula C6H3O7S, charge -3, mass 219.0; SMILES O=C([O-])/C=C\C(=C/C(=O)[O-])S(=O)(=O)[O-]; InChIKey WEJLTUKIYDTEKT-BXTBVDPRSA-K

KEGG C06675; MetaCyc CPD-10419

Formed in:
- O2 + 4-Sulfocatechol => 2 H+ + 3-Sulfomuconate (rxn03590, EC 1.13.11.-, 1.13.11.3)
Consumed in:
- H+ + 3-Sulfomuconate <=> 4-Sulfolactone (rxn03695, EC 5.5.1.-)